Pathway figure: Putative functions of caspase-2
Paper: Putative functions of caspase-2. Loretta Dorstyn, et al. F1000 Biol Rep. 2009;1:96. PMC2948275, F1
Possible Homo sapiens genes, matched automatically to the figure's text: ATR, ATM, CDK1, CCNB1, BID, BAX

Caption: Following double-strand DNA breaks (DSBs), the ataxia telangiectasia mutated (ATM) and ATM-related (ATR) kinases are activated and in turn phosphorylate and activate several target proteins, including checkpoint kinase 1 (Chk1) and Chk2. Chk2 activates the p53 response pathway, which can lead to cell cycle arrest. ATR activation leads to the activation of caspase-2 and apoptosis following irreparable DNA damage. ATR also activates Chk1, which can then act in a feedback loop to negatively regulate ATR and inhibit further activation of nuclear caspase-2. DNA-dependent protein kinase (DNA-PK) is also activated by DSBs, presumably by ATM/ATR, and forms a complex with p53-inducible protein with a death domain (PIDD) and caspase-2 (DNA-PK PIDDosome). This complex serves to phosphorylate and activate caspase-2, which is then required for the initiation of non-homologous end-joining (NHEJ) and DNA repair. Cytosolic caspase-2 is also activated by other stress signals such as reactive oxygen species (ROS), metabolic stress, cytotoxic drugs, heat shock, or endoplasmic reticulum (ER) stress. Following heat shock, RAIDD (receptor-interacting protein-associated ICH-1/CED-3 homologous protein with a death domain) can activate caspase-2, which is inhibited by HSP90α. Ca2+/calmodulin-dependent kinase II (CaMKII) acts to inhibit caspase-2 activation and cell death in oocytes. Activated cytosolic caspase-2 is able to cleave Bid to its truncated form (tBid), which (via Bax/Bak) can induce mitochondrial outer membrane permeability (MOMP), activation of caspase-9 and -3, and cell death. P, phosphorous; PUMA, p53-upregulated mediator of apoptosis.
